A schematic diagram illustrates a novel regulatory pathway controlling gastric mucosal immunity, wherein a C-type lectin receptor (CLR), COLEC12, is important in bridging H
Stromal C-type lectin receptor COLEC12 integrates H. pylori, PGE2-EP2/4 axis and innate immunity in gastric diseases. Lin-Li Chang, et al. Sci Rep. 2018;8:3821. PMC5830506, F7

A schematic diagram illustrates a novel regulatory pathway controlling gastric mucosal immunity, wherein a C-type lectin receptor (CLR), COLEC12, is important in bridging H. pylori-mediated crosstalk between gastric stromal cells (GSCs) and DCs within the gastric mucosa. Hp can disrupt the epithelial barrier and transit to the sub-epithelial mucosal layer, where the contact between Hp and GSCs is possible and critical in controlling Hp-mediated inflammation. Subsequent to the Hp-stromal cell interaction, PGE2-dependent conditioning effect on DCs is noted and PGE2 released from Hp treated GSCs is negatively regulated by GM-CSF and shown to be able to induce IL-23 secretion in DCs.

Candidate Homo sapiens genes, from OCR of the figure and alias matching: IL23A, PTGER4, CSF2
